CRF1 receptor
Class: G protein-coupled receptor
Family: Corticotropin-releasing factor receptors
Genes: human CRHR1; mouse Crhr1; rat Crhr1

Ligands:
- Endogenous: corticotrophin-releasing hormone [CRH|Crh|Crh] (agonist, full agonist; pKd 7.1-9.0; human; PMID 7692441, 9326293, 9851694, 11123370, 8612563, 7477349)
- Endogenous: urocortin 1 [UCN] (agonist, full agonist; pKd 8.6-9.5; human; PMID 15450949, 11123370, 8612563)
- Endogenous: urocortin 2 [UCN2] (agonist, full agonist; pKd 5.3-5.4; human; PMID 15450949)
- Approved drug: crinecerfont (antagonist; pKi 8.7; human; PMID 11907190)
- [125I]CRF (ovine) (agonist, full agonist; pKd 9.5; human; PMID 7692441, 9326293)
- [125I]Tyr0-CRF (human, rat, mouse) (agonist, full agonist; pKd 9.3; human; PMID 11123370)
- [125I]sauvagine (frog) (agonist, full agonist; pKd 9.8-10.0; human; PMID 15450949, 11123370)
- [125I]urocortin 1 (mouse, rat) (agonist, full agonist; pKd 10.0; human; PMID 9918582)
- corticotropin-releasing factor [CRH] (agonist, full agonist; pKd 7.2-8.9; human; PMID 9326293, 9851694, 15450949, 11123370)
- sauvagine (agonist, full agonist; pKd 6.7-9.2; human; PMID 9326293, 15450949, 11123370, 8612563, 7477349, 9918582)
- urocortin 1 [Ucn|Ucn] (agonist, full agonist; pKd 8.3-9.8; human; PMID 11123370, 8612563, 7477349, 9918582, 11416224)
- urotensin 1 (fish) (agonist, full agonist; pKd 7.8-9.4; human; PMID 11123370, 7477349)
- α-helical CRF (antagonist; pKd 7.3-7.8; human; PMID 9918582)
- CP 154,526 (antagonist, selective; pIC50 9.3-10.4; rat; PMID 8874139)
- CP 376,395 (antagonist, selective; pIC50 8.3; rat; PMID 18288792)
- CP-316,311 (antagonist; pIC50 8.2; rat; PMID 18260619)
- CP-316,311 (antagonist; pKi 8.1; human; PMID 18260619)
- CRA1000 (antagonist, selective; pIC50 6.4-7.1; human; PMID 10357258)
- DMP696 (antagonist, selective; pKi 8.3-9.0; human; PMID 10669572)
- NBI-34041 (antagonist; pKi 8.3; human; PMID 16078829)
- NBI-35965 (antagonist, selective; pKi 8.4; rat; PMID 12957366)
- NBI27914 (antagonist, selective; pKi 8.3-9.0; human; PMID 8893829)
- ONO-2333MS (antagonist; pIC50 8.4; human; PMID 21865047)
- R121919 (antagonist, selective; pKi 8.3-9.0; human; PMID 10867111)
- [125I]astressin (antagonist; pKd 9.2-9.3; human; PMID 15450949, 11123370)
- antalarmin (antagonist, selective; pKi 8.3-9.0; human; PMID 8940412)
- astressin (antagonist; pKd 7.7-8.8; human; PMID 9851694, 11123370, 9918582)
- astressin (antagonist; pIC50 9.1; human; PMID 12361401)
- astressin (antagonist; pKi 8.7; human; PMID 24269930)
- astressin 2B (antagonist; pIC50 6.3; human; PMID 12361401)
- pexacerfont (antagonist; pIC50 6.5; human; PMID 28174066)
- pexacerfont (antagonist; pIC50 6.9; rat; PMID 28174066)
- tildacerfont (antagonist; pKi 8.3; human)
- verucerfont (antagonist; pKi 8.2; human; PMID 21074436)